Caption: Schematic of neuromodulatory receptors in striatum. Excitatory and inhibitory projections as depicted in . DARs in red, AChRs in green, and glutamate receptors in grey. (*) denotes pathway-dependent receptor expression, i.e. DARs on MSN spine shafts are primarily D1Rs on “direct” pathway MSNs and D2Rs on the “indirect” pathway MSNs and M1Rs on both “direct” and “indirect” pathway MSNs, but M4Rs on “direct” pathway MSNs only. Presynaptic processes depicted without specific postsynaptic targets denote incomplete information on these synapses. Omitted for simplicity: GABA receptors as well as myriad intracellular signaling cascades and their downstream effects on ion channel families and receptor expression/trafficking. (Abbreviations: Glu – glutamate; LTS – low-threshold spiking interneuron; NO – nitric oxide). Based in part on figures in (; ; ; ; ).
Paper: Convergent evidence for abnormal striatal synaptic plasticity in dystonia. David A. Peterson, et al. Neurobiol Dis. ;37(3):558-573. PMC2846420, F2
Pathway figure: Schematic of neuromodulatory receptors in striatum
